Organism: Escherichia coli K-12
EC: 6.3.1.11
Copies in the complex: 12

## Reactions catalysed
Putrescine + Adenosine triphosphate + L-Glutamic acid => Phosphate + Adenosine diphosphate + Hydrogen Ion + γ-glutamyl-L-putrescine

## Function
Involved in glutamate-ammonia ligase activity. Involved in the breakdown of putrescine via the biosynthesis of gamma-L-glutamylputrescine.

Enzyme or complex: GLUTAMINE-PUTRESCINE LIGASE (Gamma-glutamylputrescine synthetase, puuA, UniProt P78061)